# MAPK9
Organism: Homo sapiens
Modification: phosphorylation
Protein name: Mitogen-activated protein kinase 9

Substrates and sites (the sources may list a subunit or partner of the modifying enzyme):
1. APLP2: Thr736 [HPRD, PhosphoSite, phosphoELM]
2. APP: Thr668 [PhosphoSite]; Thr743 [HPRD, PhosphoSite, phosphoELM]
3. ATF2: Thr69 [BEL-Large-Corpus, HPRD, KEA, NCI-PID, PhosphoSite, Reactome, SIGNOR, Sparser, phosphoELM; PMID 12110590, 18669648, 18767875, 19413330, 19651622, 20068231, 7535770, 10777545, 12788955, 17081983, 7737129, 10066798, 11566021, 15105425, 19255142, 19822663, 7737130]; Thr71 [HPRD, KEA, NCI-PID, PhosphoSite, Reactome, SIGNOR, Sparser, phosphoELM; PMID 12110590, 18669648, 18767875, 19413330, 19651622, 20068231, 7535770, 11896587, 11971971, 17081983, 602896, 7737129, 11566021, 15105425, 19255142, 19822663, 7737130]; Ser90 [HPRD, PhosphoSite]
4. ATN1: Ser739 [SIGNOR; PMID 12812981]
5. BAZ1B: Ser158 [HPRD, PhosphoSite, SIGNOR, phosphoELM; PMID 19776015]
6. BCL2: Thr69 [HPRD, PhosphoSite, phosphoELM]; Ser70 [HPRD, KEA, PhosphoSite, phosphoELM; PMID 17570479]; Ser87 [HPRD, PhosphoSite, phosphoELM]
7. BCL2L1: Thr47 [PhosphoSite, phosphoELM]; Ser62 [PhosphoSite, phosphoELM]; Thr115 [PhosphoSite, phosphoELM]
8. BCL2L11: Ser55 [KEA; PMID 12818176]; Thr56 [KEA, phosphoELM; PMID 12591950]; Ser58 [KEA; PMID 12591950]; Ser59 [HPRD, KEA, NCI-PID, PhosphoSite, SIGNOR; PMID 12818176, 15470142]; Ser69 [HPRD, KEA, NCI-PID, PhosphoSite, SIGNOR, phosphoELM; PMID 12818176, 14555991, 15486195, 15470142, 18174237]; Ser73 [KEA; PMID 12818176]; Ser77 [HPRD, KEA, PhosphoSite, SIGNOR, phosphoELM; PMID 12818176, 18691976]; Ser104 [HPRD, KEA, PhosphoSite, phosphoELM; PMID 12591950]; Thr116 [HPRD, KEA, PhosphoSite, phosphoELM; PMID 12591950]; Ser118 [HPRD, KEA, PhosphoSite, phosphoELM; PMID 12591950]
9. BID: Thr59 [PhosphoSite, RLIMS-P, SIGNOR; PMID 25077544]
10. CCNB1: Ser126 [HPRD, PhosphoSite, phosphoELM]; Ser128 [HPRD, PhosphoSite, phosphoELM]
11. CDC25C: Ser168 [HPRD, KEA, PhosphoNetworks, PhosphoSite, SIGNOR, phosphoELM; PMID 12742231, 16964243, 8119945, 20220133]
12. CDK4: Thr172 [PhosphoSite, REACH; PMID 28368408]
13. CDKN1A: Thr57 [HPRD, PhosphoSite, REACH, phosphoELM; PMID 28368408]; Ser98 [PhosphoSite]; Ser130 [HPRD, PhosphoSite, REACH, phosphoELM; PMID 28368408]
14. CEBPB: Thr235 [HPRD, PhosphoSite, phosphoELM]
15. CEBPE: Thr74 [PhosphoSite, phosphoELM]
16. CTNNB1: Ser191 [NCI-PID, REACH, SIGNOR, Sparser; PMID 18423204, 18604449, 22074626, 25639486, 30404206]; Ser605 [REACH, SIGNOR, Sparser; PMID 18423204, 18604449, 22074626, 25639486, 30404206, 32299434]
17. DCX: Thr321 [PhosphoSite]; Thr331 [PhosphoSite]; Ser334 [PhosphoSite]
18. EEF2K: Ser396 [HPRD, KEA, PhosphoSite, phosphoELM; PMID 12171600, 14709557]
19. EGLN2: Ser74 [REACH, SIGNOR; PMID 27263528]; Ser162 [REACH, SIGNOR; PMID 27263528]
20. ELK1: Ser383 [HPRD, KEA, PhosphoNetworks, PhosphoSite, phosphoELM; PMID 11145955, 11309409, 12665513, 12947314, 15782123, 8262053, 8548291, 8887554, 9130707]; Ser389 [HPRD, KEA, PhosphoNetworks, PhosphoSite, SIGNOR, phosphoELM; PMID 11145955, 8262053, 8548291, 9130707, 8846788]
21. ELK3: Ser357 [HPRD, KEA, phosphoELM; PMID 11042694]
22. ESR1: Ser118 [HPRD, PhosphoSite, phosphoELM]; Thr311 [HPRD, PhosphoSite, phosphoELM]
23. ETS1: Thr82 [HPRD, PhosphoSite, phosphoELM]
24. ETS2: Thr72 [KEA; PMID 11027273, 9710599]
25. FOS: Ser374 [HPRD, KEA, PhosphoSite, phosphoELM; PMID 17570479]
26. FOXO4: Thr451 [HPRD, KEA, NCI-PID, PhosphoNetworks, PhosphoSite, phosphoELM; PMID 11689711, 15538382]; Thr455 [HPRD, KEA, NCI-PID, PhosphoNetworks, PhosphoSite, phosphoELM; PMID 15538382]
27. GORASP1: Ser274 [PhosphoSite, REACH, Sparser; PMID 27242098]
28. GRK2: Ser670 [HPRD, PhosphoSite, phosphoELM]
29. H2AX: Ser140 [SIGNOR; PMID 18158901]
30. H3-3B: Ser29 [HPRD, KEA, PhosphoSite, SIGNOR, phosphoELM; PMID 11278789, 20068231, 12917630, 15994958]
31. H3C3: Ser29 [HPRD, phosphoELM]
32. HSF1: Ser307 [HPRD, PhosphoSite, phosphoELM]; Ser363 [HPRD, KEA, PhosphoSite, phosphoELM; PMID 10747973, 17081983]
33. IRS1: Ser307 [RLIMS-P, SIGNOR, Sparser; PMID 11160134, 14579029, 23050932]; Ser315 [SIGNOR; PMID 9335553]; Tyr612 [SIGNOR; PMID 14579029]; Tyr632 [SIGNOR; PMID 14579029]
34. JDP2: Thr148 [HPRD, PhosphoSite, Sparser; PMID 11602244, 12225289, 21463260]; Thr159 [HPRD, PhosphoSite, phosphoELM]
35. JUN: Ser63 [BEL-Large-Corpus, HPRD, KEA, NCI-PID, PhosphoNetworks, PhosphoSite, REACH, Reactome, SIGNOR, Sparser, phosphoELM; PMID 11896587, 11948398, 15302935, 15378002, 8137421, 8654373, 10385525, 11562357, 11801649, 12040039, 12881422, 14523011, 15212693, 16076903, 16884917, 17143273, 18362184, 19118012, 7600582, 7737130, 7992057, 8525045, 9305638, 9315636]; Ser73 [BEL-Large-Corpus, HPRD, NCI-PID, PhosphoNetworks, PhosphoSite, REACH, Reactome, SIGNOR, Sparser, phosphoELM; PMID 10385525, 11562357, 11801649, 12040039, 12584171, 12881422, 14523011, 16076903, 16884917, 17143273, 18362184, 7600582, 7992057, 8525045, 9305638, 9315636]
36. KLF13: Ser119 [SIGNOR; PMID 37029927]; Ser123 [SIGNOR; PMID 37029927]
37. LCK: Ser59 [HPRD, KEA, PhosphoSite, phosphoELM; PMID 17570479]
38. LIFR: Ser1044 [HPRD, PhosphoSite, phosphoELM]
39. LIMD1: Ser272 [PhosphoSite]; Ser277 [PhosphoSite]; Ser421 [PhosphoSite]; Ser424 [PhosphoSite]
40. MAPK6: Ser189 [HPRD, PhosphoSite, phosphoELM]
41. MAPK8IP1: Ser15 [HPRD, KEA, PhosphoNetworks, PhosphoSite, phosphoELM; PMID 12756254]; Ser29 [HPRD, KEA, PhosphoNetworks, PhosphoSite, phosphoELM; PMID 12756254]; Thr103 [BEL-Large-Corpus, HPRD, KEA, PhosphoSite, REACH, RLIMS-P, SIGNOR, Sparser, phosphoELM; PMID 12756254, 15911620, 15212693, 15998799]; Ser197 [HPRD, KEA, PhosphoSite, phosphoELM; PMID 12756254]; Thr205 [HPRD, KEA, PhosphoNetworks, PhosphoSite, phosphoELM; PMID 12756254]; Thr284 [HPRD, KEA, PhosphoNetworks, PhosphoSite, phosphoELM; PMID 12756254]; Ser341 [HPRD, KEA, PhosphoNetworks, PhosphoSite, phosphoELM; PMID 12756254]; Ser421 [HPRD, KEA, PhosphoSite, phosphoELM; PMID 12756254]
42. MAPK8IP3: Thr265 [SIGNOR; PMID 15767678]; Thr275 [SIGNOR; PMID 15767678]; Thr286 [SIGNOR; PMID 15767678]
43. MAPKAPK2: Thr25 [HPRD, KEA, PhosphoSite, phosphoELM; PMID 17570479]; Thr222 [HPRD, PhosphoSite, phosphoELM]; Ser272 [HPRD, KEA, PhosphoSite, phosphoELM; PMID 17570479]; Thr334 [HPRD, PhosphoSite, phosphoELM]
44. MAPKAPK5: Thr182 [HPRD, KEA, PhosphoNetworks, PhosphoSite, phosphoELM; PMID 9628874]
45. MAPT: Thr181 [PhosphoSite]; Ser202 [PhosphoSite]; Thr212 [PhosphoSite]; Thr217 [PhosphoSite]; Thr231 [PhosphoSite]; Ser537 [HPRD, PhosphoSite, phosphoELM]; Thr547 [HPRD, PhosphoSite, phosphoELM]; Thr552 [HPRD, PhosphoSite, phosphoELM]; Thr566 [HPRD, PhosphoSite, phosphoELM]
46. MARCKS: Ser46 [PhosphoSite]
47. MEF2C: Ser397 [HPRD, phosphoELM]
48. MFN2: Ser27 [PhosphoSite, SIGNOR; PMID 22748923]
49. MYB: Ser653 [HPRD, PhosphoSite, phosphoELM]
50. MYC: Ser62 [PhosphoSite, SIGNOR; PMID 10551811]; Ser71 [PhosphoSite, SIGNOR; PMID 10551811]
51. MYLK: Ser16 [phosphoELM]
52. NFATC3: Ser163 [HPRD, KEA, PhosphoNetworks, PhosphoSite, SIGNOR, phosphoELM; PMID 9374467]; Ser165 [HPRD, KEA, PhosphoSite, SIGNOR, phosphoELM; PMID 9374467]
53. NFATC4: Ser213 [PhosphoSite, REACH, dbPTM; PMID 27893713, 17875713]; Ser217 [PhosphoSite, REACH, dbPTM; PMID 27893713, 17875713]; Ser276 [HPRD, PhosphoSite]; Ser280 [HPRD, PhosphoSite]
54. NR3C1: Ser226 [HPRD, KEA, NCI-PID, PhosphoSite, Sparser, phosphoELM; PMID 12351702, 9199329, 18337589, 19906238, 9482836]
55. PDX1: Ser61 [PhosphoSite]; Ser66 [PhosphoSite]
56. PIN1: Ser115 [PhosphoSite, SIGNOR; PMID 34048060]
57. PLA2G4A: Ser505 [HPRD, PhosphoSite, phosphoELM]
58. PPARA: Ser12 [HPRD, PhosphoSite, phosphoELM]; Ser21 [HPRD, PhosphoSite, phosphoELM]
59. PPM1J: Ser93 [SIGNOR; PMID 18553930]
60. PSEN1: Ser319 [PhosphoSite, SIGNOR; PMID 18667537]; Thr320 [PhosphoSite, SIGNOR; PMID 18667537]
61. RCAN1: Ser167 [HPRD, PhosphoSite, phosphoELM]
62. RPS6KA1: Thr368 [HPRD, PhosphoSite, phosphoELM]; Ser372 [HPRD, PhosphoSite, phosphoELM]
63. RPS6KB1: Ser434 [PhosphoSite]
64. RRN3: Thr200 [KEA, PhosphoSite, SIGNOR, dbPTM, phosphoELM; PMID 15805466]
65. RXRA: Thr82 [HPRD, PhosphoSite, phosphoELM]; Ser260 [HPRD, PhosphoSite, SIGNOR, phosphoELM; PMID 16551633]
66. SFN: Ser186 [SIGNOR; PMID 15071501]
67. SH3BP5: Ser194 [KEA; PMID 15158451]; Ser264 [HPRD, KEA; PMID 15158451, 16964243, 18669648, 19413330, 20068231]; Ser351 [HPRD, KEA, SIGNOR; PMID 15158451]; Ser421 [HPRD, KEA, PhosphoSite, phosphoELM; PMID 15158451, 16964243, 18669648, 19413330, 20068231]
68. SLC6A4: Thr616 [PhosphoSite, phosphoELM]
69. SNTA1: Ser193 [HPRD, PhosphoSite, phosphoELM]; Ser201 [HPRD, PhosphoSite, phosphoELM]
70. SREBF1: Ser117 [PhosphoSite]
71. STAT3: Ser727 [HPRD, PhosphoSite, SIGNOR, Sparser, phosphoELM; PMID 18691976, 21619876]
72. STMN1: Ser25 [HPRD, PhosphoSite, phosphoELM]; Ser38 [HPRD, PhosphoSite, SIGNOR, phosphoELM; PMID 20630875]
73. STMN2: Ser62 [HPRD, PhosphoSite, phosphoELM]; Ser73 [HPRD, PhosphoSite, phosphoELM]
74. TAB1: Ser438 [PhosphoSite]
75. TCF3: Thr355 [HPRD, PhosphoSite, phosphoELM]
76. TOB1: Ser152 [HPRD, PhosphoSite, REACH, SIGNOR, Sparser; PMID 12151396, 19270514]; Ser154 [HPRD, PhosphoSite, REACH, SIGNOR, Sparser; PMID 12050114, 12151396, 19270514]; Ser164 [HPRD, PhosphoSite, REACH, SIGNOR, Sparser; PMID 12050114, 12151396, 19270514]
77. TP53: Ser6 [REACH, RLIMS-P, SIGNOR, Sparser; PMID 17525747, 18931691, 19147541, 27147566, 29234486]; Ser20 [HPRD, PhosphoSite, SIGNOR, phosphoELM; PMID 11896587]; Ser46 [PhosphoSite]; Thr55 [HPRD, PhosphoSite, phosphoELM]
78. YAP1: Thr119 [PhosphoSite, dbPTM; PMID 21364637]; Ser138 [PhosphoSite, dbPTM; PMID 18669648, 21364637]; Thr154 [PhosphoSite, dbPTM; PMID 17081983, 18669648, 21364637]; Ser317 [PhosphoSite]; Thr362 [PhosphoSite]; Ser367 [dbPTM; PMID 18669648, 21364637]; Thr412 [dbPTM; PMID 21364637]
79. YWHAZ: Ser184 [KEA, SIGNOR; PMID 17570479, 15071501]